Possible Homo sapiens genes, matched automatically to the figure's text: AREG, APP, BACE1, EGFR, BMAL1

Caption: Schematic illustration of the mechanism by which BMAL1 deficiency impairs cognitive function. BMAL1 downregulation induced by diabetes inhibits Areg transcription and the activation of the PI3K/Akt/GSK-3β signaling pathway in the hippocampus, inducing tau hyperphosphorylation, amyloid plaques, and cognitive dysfunction
Paper: BMAL1 ameliorates type 2 diabetes-induced cognitive impairment via AREG upregulation and PI3K/Akt/GSK-3β pathway activation. Jialu Xu, et al. Cell Commun Signal. 2025;23(NA). PMC11705844, F7
Pathway figure: The mechanism by which BMAL1 deficiency impairs cognitive function
